SynGO synapse annotation of Abi1
Organism: Rattus norvegicus
Type: Gene Ontology causal activity model
Rationale: Abi-1 is found in the cytoplasm where it concentrates at PSDs and in the nucleus in NIH cells and also in hippocampal neurons. NMDA treatment induced an enhancement of nuclear Abi-1 staining which was accompanied by a decrease in the synaptic staining. This effect was also found in hippocampal neurons from acute rat brain slices. Moreover, WB analysis revealed an slight enrichment of Abi-1 in the nuclear fraction upon NMDA treatment. Nuclear translocation was prevented by treatment with colchicine or cytochalasinD, which suggests that the transport depends on microtubules and microfilaments. Nuclear entry seems to rely on Abi-1 phosphorylation of Y53 while synaptic localization seems to rely on the SH3 domain. Finally, Abi-1 influences transcriptional activity at the E-box regulated promoters in HeLa cells after EGF stimulation as part of a complex with Myc/Max.. Experimental description: - Cell culture experiments of rat hippocampal primary neurons (embryonic day-18-21; E18-21). - For isolation of subcellular protein factions and Western Blot analysis tissue from adult rats was homogenized.

Annotated activities:
1. activity of Abi1 [cell fractionation, cell-based assay, confocal microscopy, enzyme-linked immunoabsorbent assay, immunodetection assay, over expression analysis, qualitative western immunoblotting, wide-field fluorescence microscopy: PMID 17304222]
   part of: postsynapse to nucleus signaling pathway (occurs in glutamatergic synapse (part of hippocampal formation)) [PMID 17304222]

Gene products: Abi1